Thermodynamics of the reactions of 3',5'-cyclic-nucleotide phosphodiesterase (EC 3.1.4.17), NIST TECRDB

adenosine 3':5'-(cyclic)phosphate(aq) + H2O(l) = AMP(aq)
  Cheung W.Y.; Patrick S.M.; Pennington S.N.; Int. J. Biochem.; 5 311 (1974). Method: calorimetry. Buffer: phosphate (0.040 mol dm-3).
  - ΔH -61.1 kJ/mol, T 298.15 K, pH 7.8
adenosine 3':5'-(cyclic)phosphate(aq) + H2O(l) = AMP(aq)
  Gerlt J.A.; Westheimer F.H.; Sturtevant J.M.; J. Biol. Chem.; 250 5059 (1975). Method: calorimetry. Buffer: potassium phosphate (0.036 mol dm-3).
  - T 298.15 K, pH 7.2, rating A
  - T 310.15 K, pH 7.3, rating A
adenosine 3':5'-(cyclic)phosphate(aq) + H2O(l) = AMP(aq)
  Greengard P.; Rudolph S.A.; Sturtevant J.M.; J. Biol. Chem.; 244 4798 (1969). Method: calorimetry. Buffer: sodium phosphate.
  - T 298.15 K, pH 7.3, rating A
guanosine 3':5'-(cyclic)phosphate(aq) + H2O(l) = GMP(aq)
  Greengard P.; Rudolph S.A.; Sturtevant J.M.; J. Biol. Chem.; 244 4798 (1969). Method: calorimetry. Buffer: sodium phosphate.
  - T 298.15 K, pH 7.3, rating A